Chorismate biosynthesis in Maridesulfovibrio salexigens (strain ATCC 14822 / DSM 2638 / NCIMB 8403 / VKM B-1763) (Desulfovibrio salexigens)

Class: Metabolic intermediate biosynthesis

Sub-pathway: chorismate from D-erythrose 4-phosphate and phosphoenolpyruvate
Step 4 of 7: Shikimate dehydrogenase (NADP(+)), gene aroE (Desal_3822), UniProt C6BUS3, EC 1.1.1.25
  shikimate + NADP(+) = 3-dehydroshikimate + NADPH + H(+) [RHEA:17737]
  Evidence for the pathway: by sequence model
Step 7 of 7: Chorismate synthase, gene aroC (Desal_1056), UniProt C6C0I6, EC 4.2.3.5
  5-O-(1-carboxyvinyl)-3-phosphoshikimate = chorismate + phosphate [RHEA:21020]
  Cofactors: FMNH2
  Function: Catalyzes the anti-1,4-elimination of the C-3 phosphate and the C-6 proR hydrogen from 5-enolpyruvylshikimate-3-phosphate (EPSP) to yield chorismate, which is the branch point compound that serves as the starting substrate for the three terminal pathways of aromatic amino acid biosynthesis. This reaction introduces a second double bond into the aromatic ring system.
  Evidence for the pathway: by sequence model
